Ortholog: nitrogen fixation protein NifB
KEGG ortholog K02585
Symbol: nifB

[Functional classification]
- KEGG Orthology (KO) > Not Included in Pathway or Brite > Unclassified: metabolism > Energy metabolism

[Cross-references]
- COG: COG0535
